Candidate Homo sapiens genes, from OCR of the figure and alias matching: MYD88, CD14, TLR3, TRAF6, IRF3, TLR4, TLR5

Caption: Stimulation of TLRs activates multiple signaling pathways. With exception of TLR3, activation of TLRs results in recruitment of Myd88 to activate the Myd88-dependent canonical pathway. Myd88 activates TRAF6 to form a protein complex capable of phosphorylating the IKK complex, resulting in NF-κB activation. In parallel, the Myd88-dependent pathway results in activation of MAPK and AP-1. The Myd88-dependent pathway results in increased expression of proinflammatory cytokines. The Myd88-independent, non-canonical pathway can be activated by TLR4, TLR3, and TLR5, causing recruitment of TRIF. Unlike TLR3 and TLR5, which recruit TRIF directly to their TIR domain, TLR4 uses TRAM as an adapter protein. TRIF activates IRF3, which translocate to the nucleus to trigger expression of interferon.
Paper: Finding a Toll on the Route: The Fate of Osteoclast Progenitors After Toll-Like Receptor Activation. Pedro P. C. Souza, et al. Front Immunol. 2019;10:1663. PMC6652233, Figure 3
Pathway figure: Stimulation of TLRs activates multiple signaling pathways
